# alpha-farnesene synthase
KEGG ortholog K14173
Symbol: AFS1
EC: 4.2.3.46

Reactions catalysed:
trans,trans-Farnesyl diphosphate <=> alpha-Farnesene + Diphosphate (R08696)

Pathways:
Sesquiterpenoid and triterpenoid biosynthesis (map00909)
Biosynthesis of secondary metabolites (map01110)

Functional classification:
Enzymes > 4. Lyases > 4.2  Carbon-oxygen lyases > 4.2.3  Acting on phosphates > 4.2.3.46  alpha-farnesene synthase

References:
Pechous SW and Whitaker BD. Cloning and functional expression of an ( E, E)-alpha-farnesene synthase cDNA from peel tissue of apple fruit. Planta 219:84-94 (2004) doi:10.1007/s00425-003-1191-4
Xie X et al. Functional characterization of four sesquiterpene synthases from Ricinus communis (castor bean). Phytochemistry 78:20-8 (2012) doi:10.1016/j.phytochem.2012.02.022
